EC 7.5.2.2: ABC-type oligosaccharide transporter

Reaction catalysed:
- ATP + H2O + oligosaccharide-[oligosaccharide-binding protein]Side 1 = ADP + phosphate + oligosaccharideSide 2 + [oligosaccharide-binding protein]Side 1
Other names: oligosaccharide-transporting ATPase
Comments:
- An ATP-binding cassette (ABC) type transporter, characterized by the presence of two similar ATP-binding domains/proteins and two integral membrane domains/proteins.
- The enzyme, found in bacteria, interacts with an extracytoplasmic substrate binding protein and mediates the import of lactose, melibiose and raffinose.
- Formerly EC 3.6.3.18.
Class: Translocases (EC 7.-.-.-) > Catalysing the translocation carbohydrates and their derivatives (EC 7.5.-.-) > Linked to the hydrolysis of a nucleoside triphosphate (EC 7.5.2.-)
